L-methionine biosynthesis via salvage pathway in Mycosarcoma maydis (Corn smut fungus) (Ustilago maydis)

Class: Amino-acid biosynthesis

Sub-pathway: S-methyl-5-thio-alpha-D-ribose 1-phosphate from S-methyl-5'-thioadenosine (phosphorylase route)
Step 1 of 1: S-methyl-5'-thioadenosine phosphorylase, gene UMAG_10466, UniProt Q4PH43, EC 2.4.2.28
  S-methyl-5'-thioadenosine + phosphate => 5-(methylsulfanyl)-alpha-D-ribose 1-phosphate + adenine [RHEA:11852]
  Location: Cytoplasm. Nucleus
  Evidence for the pathway: by sequence model
